A compound

## Properties
  Formula: C15H14O2(C5H8)n

## Reactions
  2 S-Adenosyl-L-methionine + this compound + Reduced flavodoxin <=> S-Adenosyl-L-homocysteine + L-Methionine + 5'-Deoxyadenosine + 2-Demethyl-8-methylmenaquinone + Oxidized flavodoxin (R12239, EC 2.1.1.350)

## Pathways
  Two-component system (map02020)

## Classification
  Lipids > PR  Prenol lipids > PR02 Quinones and hydroquinones > PR0203 Vitamin K

Name of this compound: 2-Demethylmenaquinone
KEGG compound C05818
Also called: Demethylmenaquinone

## Cross-references
  PubChem: 8113
  ChEBI: 28192
